Pathway figure: Lactate signalling process and the role of lactylation in macrophages amidst inflammation and tumourigenesis
Paper: Exploring the mechanisms of mutual influence between lactylation and macrophage polarization in the context of disease. Houhua Guo, et al. Clin Transl Med. 2025 Nov;15(11). PMC12587168, F4
Candidate Homo sapiens genes, from OCR of the figure and alias matching: GPR132, STAT3, ATP6V0D2

Caption: The lactate signalling process and the role of lactylation in macrophages amidst inflammation and tumourigenesis. Researchers have identified three primary lactate‐dependent signalling pathways in macrophages within the tumour microenvironment: the mTORC1/ATP6V0D2/HIF‐2α axis, the ERK/STAT3 pathway and the cAMP/ICER/NF‐κB cascade. Moreover, lactylation—whether on histone proteins or other cellular constituents—primarily targets the H3K18 locus, producing significant biological effects. Two principal signalling pathways activated by lactate during inflammatory responses have been identified: the AMPK/LATS/YAP/NF‐κB pathway and the Wnt/β‐catenin pathway. Both routes generally enhance inflammatory activity; however, their effects can be alleviated by berberine (BBR). Furthermore, substances including salvianolic acid B (Sal B), a combination of curcumin and resveratrol (Cur–RV), and Gegen Qianqian Decoction can inhibit H3K18 lactylation, thus attenuating inflammatory reactions
